Notch degradation signaling ( Notch signaling pathway Diagram )

Organism: Homo sapiens
Source: INOH (Pathway Commons 12) P162

References, PMID: 11818085

Steps in order:

Reaction 1: Phosphorylation reaction
NICD -> NICD_p {phosphorylated}
Takes place in: nucleus
Where:
  NICD: any of NOTCH1, NOTCH4, NOTCH2, NOTCH3
  NICD_p: any of NOTCH1, NOTCH4, NOTCH2, NOTCH3
References, PMID: 11818085, 12651094
Next: step 2

Reaction 2: Ubiquitination
NICD_p {phosphorylated} -> NICD_Ub {ubiquitinated, phosphorylated}
Takes place in: nucleus
Enzyme or catalyst: SCF ubiquitin ligase complex {form 4}
Where:
  NICD_Ub: any of NOTCH1, NOTCH4, NOTCH2, NOTCH3
  SCF ubiquitin ligase complex {form 4} = complex of Sel-10
  Sel-10: family of Homo sapiens FBXW7; Caenorhabditis elegans sel-10
References, PMID: 14986688, 9389650, 11585921, 11818085, 12651094, 15288257
Next: step 3

Reaction 3: Proteasome degradation
NICD_Ub {ubiquitinated, phosphorylated} -> (degraded)
Takes place in: nucleus
Enzyme or catalyst: 26S proteasome
References, PMID: 11818085

Genes (5): FBXW7, NOTCH1, NOTCH2, NOTCH3, NOTCH4
Caenorhabditis elegans genes: sel-10